Organism: Homo sapiens
Source: PhosphoSitePlus regulatory sites

Modified sites with a known effect (3):
- K145 acetylation: FIKIIEVkNKKLVEL | function: molecular association, regulation | process: cell motility, induced; cell growth, induced | protein binding: ubiquitin (disrupted) | note: mitochondrial oxidative phosphorylation (OXPHOS), increased ATP production, advances tumor growth and invasion, inhibits K63 ubiquitin binding at K145 | PMID 36739437
- S173 phosphorylation: VFLKRDDsNESDVVE | domain LON_substr_bdg | function: enzymatic activity, induced | process: carcinogenesis, inhibited | note: regulation of mitochondrial bioenergetics | PMID 31406245
- S181 phosphorylation: NESDVVEsLDEIYHT | domain LON_substr_bdg | function: enzymatic activity, induced | process: carcinogenesis, inhibited | note: regulation of mitochondrial bioenergetics | PMID 31406245

Protein: LONP1 (lon peptidase 1, mitochondrial)
Protein type: DNA-binding; EC 3.4.21.-; Mitochondrial; Protease; RNA-binding
UniProt: P36776
